EC 1.3.1.9: enoyl-[acyl-carrier-protein] reductase (NADH) (BRENDA) (part 2 of 14)
Inhibitors (-) in Mycobacterium tuberculosis: 2-{4-[(4-butyl-1H-1,2,3-triazol-1-yl)methyl]-2-chlorophenoxy}-5-chlorophenol [Stec 2014]; 2-{4-[(5-benzyl-1,2-oxazol-3-yl)methyl]-2-chlorophenoxy}-5-chlorophenol [Stec 2014]; 2-{4-[(5-butyl-1,2-oxazol-3-yl)methyl]-2-chlorophenoxy}-5-chlorophenol [Stec 2014]; 2-{4-[(benzylamino)methyl]-2-chlorophenoxy}-5-chlorophenol [Stec 2014]; 4-(2,4-dichlorophenoxy)-3-hydroxybenzonitrile (97% inhibition at 1 mM) [Stec 2014]; 4-(2,4-dichlorophenoxy)-N-hexyl-3-hydroxybenzamide [Stec 2014]; 5-(5-benzyl-1,2-oxazol-3-yl)-2-(2,4-dichlorophenoxy)phenol [Stec 2014]; 5-(5-butyl-1,2-oxazol-3-yl)-2-(2,4-dichlorophenoxy)phenol [Stec 2014]; 5-(benzylamino)-2-(2,4-dichlorophenoxy)phenol (25% inhibition at 1 mM) [Stec 2014]; 5-(cyclohexylamino)-2-(2,4-dichlorophenoxy)phenol (12.5% inhibition at 1 mM) [Stec 2014]; 5-benzyl-N-{[3-chloro-4-(4-chloro-2-hydroxyphenoxy)phenyl]methyl}-1,2-oxazole-3-carboxamide [Stec 2014]; 5-chloro-2-{2-chloro-4-[(1H-1,2,3-triazol-1-yl)methyl]phenoxy}phenol [Stec 2014]; 5-chloro-2-{2-chloro-4-[(hexylamino)methyl]phenoxy}phenol (38% inhibition at 1 mM) [Stec 2014]; 5-[(4-benzyl-1H-1,2,3-triazol-1-yl)methyl]-2-(2,4-dichlorophenoxy)phenol [Stec 2014]; 5-[(4-butyl-1H-1,2,3-triazol-1-yl)methyl]-2-(2,4-dichlorophenoxy)phenol (98% inhibition at 1 mM) [Stec 2014]; N,N-dibutyl-4-(2,4-dichlorophenoxy)-3-hydroxybenzamide [Stec 2014]; N-benzyl-4-(2,4-dichlorophenoxy)-3-hydroxybenzamide [Stec 2014]; N-{[3-chloro-4-(4-chloro-2-hydroxyphenoxy)phenyl]methyl}-2-(3-methyl-1,2-oxazol-5-yl)acetamide [Stec 2014]; N-{[3-chloro-4-(4-chloro-2-hydroxyphenoxy)phenyl]methyl}-5-methyl-1,2-oxazole-3-carboxamide [Stec 2014]; N-{[4-(2,4-dichlorophenoxy)-3-hydroxyphenyl]methyl}-5-methyl-1,2-oxazole-3-carboxamide (more than 80% inhibition at 1 mM) [Stec 2014]; triclosan (96% inhibition at 0.043 mM) [Stec 2014]; [4-(2,4-dichlorophenoxy)-3-hydroxyphenyl](morpholin-4-yl)methanone [Stec 2014]; 1-(4-methyl-1,3-thiazol-2-yl)-1-(5-[[6-(morpholin-4-yl)pyridin-2-yl]amino]-1,3,4-thiadiazol-2-yl)ethan-1-ol [Sink 2015]; 1-(4-methyl-1,3-thiazol-2-yl)-1-(5-[[6-(piperidin-1-yl)pyridin-2-yl]amino]-1,3,4-thiadiazol-2-yl)ethan-1-ol [Sink 2015]; 1-(4-methyl-1,3-thiazol-2-yl)-1-(5-[[6-(trifluoromethyl)pyridin-2-yl]amino]-1,3,4-thiadiazol-2-yl)ethan-1-ol [Sink 2015]; 1-(4-methyl-1,3-thiazol-2-yl)-1-[5-[(1-methyl-1H-1,2,3-triazol-4-yl)amino]-1,3,4-thiadiazol-2-yl]ethan-1-ol [Sink 2015]; 1-(4-methyl-1,3-thiazol-2-yl)-1-[5-[(pyridin-2-yl)amino]-1,3,4-thiadiazol-2-yl]ethan-1-ol [Sink 2015]
Inhibitors (-) in Mycobacterium tuberculosis: 1-(4-methyl-1,3-thiazol-2-yl)-1-[5-[(pyrimidin-2-yl)amino]-1,3,4-thiadiazol-2-yl]ethan-1-ol [Sink 2015]; 1-(5-[[5-bromo-6-(trifluoromethyl)pyridin-2-yl]amino]-1,3,4-thiadiazol-2-yl)-1-(4-methyl-1,3-thiazol-2-yl)ethan-1-ol [Sink 2015]; 1-[5-(3-bromo-4-fluoroanilino)-1,3,4-thiadiazol-2-yl]-1-(4-methyl-1,3-thiazol-2-yl)ethan-1-ol [Sink 2015]; 1-[5-[(1-methyl-1H-pyrazol-3-yl)amino]-1,3,4-thiadiazol-2-yl]-1-(4-methyl-1,3-thiazol-2-yl)ethan-1-ol [Sink 2015]; 1-[5-[(1-methyl-1H-pyrazol-4-yl)amino]-1,3,4-thiadiazol-2-yl]-1-(4-methyl-1,3-thiazol-2-yl)ethan-1-ol [Sink 2015]; 1-[5-[(2-methoxypyridin-4-yl)amino]-1,3,4-thiadiazol-2-yl]-1-(4-methyl-1,3-thiazol-2-yl)ethan-1-ol [Sink 2015]; 1-[5-[(2-methylpyridin-3-yl)amino]-1,3,4-thiadiazol-2-yl]-1-(4-methyl-1,3-thiazol-2-yl)ethan-1-ol [Sink 2015]; 1-[5-[(5-bromo-6-methylpyridin-2-yl)amino]-1,3,4-thiadiazol-2-yl]-1-(4-methyl-1,3-thiazol-2-yl)ethan-1-ol [Sink 2015]; 1-[5-[(5-bromopyridin-2-yl)amino]-1,3,4-thiadiazol-2-yl]-1-(4-methyl-1,3-thiazol-2-yl)ethan-1-ol [Sink 2015]; 1-[5-[(5-fluoropyridin-2-yl)amino]-1,3,4-thiadiazol-2-yl]-1-(4-methyl-1,3-thiazol-2-yl)ethan-1-ol [Sink 2015]; 1-[5-[(5-methylpyridin-3-yl)amino]-1,3,4-thiadiazol-2-yl]-1-(4-methyl-1,3-thiazol-2-yl)ethan-1-ol [Sink 2015]; 1-[5-[(6-bromopyridin-2-yl)amino]-1,3,4-thiadiazol-2-yl]-1-(4-methyl-1,3-thiazol-2-yl)ethan-1-ol [Sink 2015]; 1-[5-[(6-cyclopropylpyridin-2-yl)amino]-1,3,4-thiadiazol-2-yl]-1-(4-methyl-1,3-thiazol-2-yl)ethan-1-ol [Sink 2015]; 1-[5-[(6-fluoropyridin-2-yl)amino]-1,3,4-thiadiazol-2-yl]-1-(4-methyl-1,3-thiazol-2-yl)ethan-1-ol [Sink 2015]; 1-[5-[(6-methoxypyridin-2-yl)amino]-1,3,4-thiadiazol-2-yl]-1-(4-methyl-1,3-thiazol-2-yl)ethan-1-ol [Sink 2015]; 1-[5-[(6-methylpyridin-2-yl)amino]-1,3,4-thiadiazol-2-yl]-1-(4-methyl-1,3-thiazol-2-yl)ethan-1-ol [Sink 2015]; 1-[5-[(6-methylpyridin-3-yl)amino]-1,3,4-thiadiazol-2-yl]-1-(4-methyl-1,3-thiazol-2-yl)ethan-1-ol [Sink 2015]; 4-methylthiazole [Sink 2015]; 6-([5-[1-hydroxy-1-(4-methyl-1,3-thiazol-2-yl)ethyl]-1,3,4-thiadiazol-2-yl]amino)pyridin-2-ol [Sink 2015]; 2-(2,4-dichlorophenoxy)-5-(2-methylbutyl)phenol [Owono Owono 2015]; 2-(2,4-dichlorophenoxy)-5-(2-methylpropyl)phenol [Owono Owono 2015]; 2-(2,4-dichlorophenoxy)-5-(2-phenylethyl)phenol [Owono Owono 2015]; 2-(2,4-dichlorophenoxy)-5-(3-methylbutyl)phenol [Owono Owono 2015]; 2-(2,4-dichlorophenoxy)-5-(3-phenylpropyl)phenol [Owono Owono 2015]; 2-(2,4-dichlorophenoxy)-5-(4-phenylbutyl)phenol [Owono Owono 2015]
Inhibitors (-) in Mycobacterium tuberculosis: 2-(2,4-dichlorophenoxy)-5-ethylphenol [Owono Owono 2015]; 2-(2,4-dichlorophenoxy)-5-methylphenol [Owono Owono 2015]; 2-(2,4-dichlorophenoxy)-5-propylphenol [Owono Owono 2015]; 2-(2,4-dichlorophenoxy)-5-[(2-methylphenyl)methyl]phenol [Owono Owono 2015]; 2-(2,4-dichlorophenoxy)-5-[(3-methylphenyl)methyl]phenol [Owono Owono 2015]; 2-(2,4-dichlorophenoxy)-5-[(4-fluorophenyl)methyl]phenol [Owono Owono 2015]; 2-(2,4-dichlorophenoxy)-5-[(pyridin-2-yl)methyl]phenol [Owono Owono 2015]; 2-(2,4-dichlorophenoxy)-5-[(pyridin-3-yl)methyl]phenol [Owono Owono 2015]; 2-[2-(dimethylamino)-4-sulfanylphenoxy]-5-{[(2-phenylethyl)amino]methyl}phenol [Owono Owono 2015]; 2-[4-({[(2,3-dihydro-1-benzofuran-6-yl)methyl]amino}methyl)-2-hydroxyphenoxy]-5-methylbenzonitrile [Owono Owono 2015]; 3'-methyl-4-[2-(methylamino)-4-(3-methylbutyl)phenoxy][1,1'-biphenyl]-3-ol [Owono Owono 2015]; 3'-methyl-4-[2-(methylamino)-4-(propan-2-yl)phenoxy][1,1'-biphenyl]-3-ol [Owono Owono 2015]; 3'-methyl-4-{[3-(methylamino)[1,1'-biphenyl]-4-yl]oxy}[1,1'-biphenyl]-3-ol [Owono Owono 2015]; 3-chloro-4-[2-hydroxy-4-[(2-methylphenyl)methyl]phenoxy]benzonitrile [Owono Owono 2015]; 3-chloro-4-[2-hydroxy-4-[(pyridin-4-yl)methyl]phenoxy]benzonitrile [Owono Owono 2015]; 4-[(3-ethyl[1,1'-biphenyl]-4-yl)oxy]-3'-methyl[1,1'-biphenyl]-3-ol [Owono Owono 2015]; 4-[2-(dimethylamino)-4-(3-methylbutyl)phenoxy]-3'-methyl[1,1'-biphenyl]-3-ol [Owono Owono 2015]; 4-[2-(dimethylamino)-4-(propan-2-yl)phenoxy]-3'-methyl[1,1'-biphenyl]-3-ol [Owono Owono 2015]; 4-[2-ethyl-4-(3-methylbutyl)phenoxy]-3'-methyl[1,1'-biphenyl]-3-ol [Owono Owono 2015]; 4-[2-ethyl-4-(propan-2-yl)phenoxy]-3'-methyl[1,1'-biphenyl]-3-ol [Owono Owono 2015]; 4-[4-({[2-(4-chlorophenyl)ethyl]amino}methyl)-2-hydroxyphenoxy]-3-(methylamino)anilinium [Owono Owono 2015]; 4-{4-[(benzylamino)methyl]-2-hydroxyphenoxy}-3-chlorobenzonitrile [Owono Owono 2015]; 4-{[3-(dimethylamino)[1,1'-biphenyl]-4-yl]oxy}-3'-methyl[1,1'-biphenyl]-3-ol [Owono Owono 2015]; 5-(anilinomethyl)-2-[(3-ethyl[1,1'-biphenyl]-4-yl)oxy]phenol [Owono Owono 2015]; 5-(anilinomethyl)-2-[2-(dimethylamino)-4-(3-methylbutyl)phenoxy]phenol [Owono Owono 2015]; 5-(anilinomethyl)-2-[2-(dimethylamino)-4-(propan-2-yl)phenoxy]phenol [Owono Owono 2015]; 5-(anilinomethyl)-2-[2-(methylamino)-4-(3-methylbutyl)phenoxy]phenol [Owono Owono 2015]; 5-(anilinomethyl)-2-[2-(methylamino)-4-(propan-2-yl)phenoxy]phenol [Owono Owono 2015]; 5-(anilinomethyl)-2-[2-ethyl-4-(3-methylbutyl)phenoxy]phenol [Owono Owono 2015]
Inhibitors (-) in Mycobacterium tuberculosis: 5-(anilinomethyl)-2-[2-ethyl-4-(propan-2-yl)phenoxy]phenol [Owono Owono 2015]; 5-(anilinomethyl)-2-{[3-(dimethylamino)[1,1'-biphenyl]-4-yl]oxy}phenol [Owono Owono 2015]; 5-(anilinomethyl)-2-{[3-(methylamino)[1,1'-biphenyl]-4-yl]oxy}phenol [Owono Owono 2015]; 5-(cyclohexylmethyl)-2-(2,4-dichlorophenoxy)phenol [Owono Owono 2015]; 5-(cyclohexylmethyl)-2-[(3-ethyl[1,1'-biphenyl]-4-yl)oxy]phenol [Owono Owono 2015]; 5-(cyclohexylmethyl)-2-[2-(dimethylamino)-4-(3-methylbutyl)phenoxy]phenol [Owono Owono 2015]; 5-(cyclohexylmethyl)-2-[2-(dimethylamino)-4-(propan-2-yl)phenoxy]phenol [Owono Owono 2015]; 5-(cyclohexylmethyl)-2-[2-(methylamino)-4-(3-methylbutyl)phenoxy]phenol [Owono Owono 2015]; 5-(cyclohexylmethyl)-2-[2-(methylamino)-4-(propan-2-yl)phenoxy]phenol [Owono Owono 2015]; 5-(cyclohexylmethyl)-2-[2-ethyl-4-(3-methylbutyl)phenoxy]phenol [Owono Owono 2015]; 5-(cyclohexylmethyl)-2-[2-ethyl-4-(propan-2-yl)phenoxy]phenol [Owono Owono 2015]; 5-(cyclohexylmethyl)-2-{[3-(dimethylamino)[1,1'-biphenyl]-4-yl]oxy}phenol [Owono Owono 2015]; 5-(cyclohexylmethyl)-2-{[3-(methylamino)[1,1'-biphenyl]-4-yl]oxy}phenol [Owono Owono 2015]; 5-({[(2,3-dihydro-1-benzofuran-6-yl)methyl]amino}methyl)-2-[2-methyl-4-(methylamino)phenoxy]phenol [Owono Owono 2015]; 5-({[2-(4-chlorophenyl)ethyl]amino}methyl)-2-[2-(dimethylamino)-4-ethylphenoxy]phenol [Owono Owono 2015]; 5-({[2-(4-chlorophenyl)ethyl]amino}methyl)-2-[2-ethyl-4-(sulfanylmethyl)phenoxy]phenol [Owono Owono 2015]; 5-butyl-2-(2,4-dichlorophenoxy)phenol [Owono Owono 2015]; 5-chloro-2-(2,4-dichlorophenoxy)phenol [Owono Owono 2015]; 5-cyclohexyl-2-(2-hydrazinyl-4-propylphenoxy)phenol [Owono Owono 2015]; 5-[(benzylamino)methyl]-2-[2-(dimethylamino)-4-ethylphenoxy]phenol [Owono Owono 2015]; (2E)-3-[4-(benzyloxy)phenyl]-2-cyano-N-(6-methylpyridin-2-yl)prop-2-enamide [Martinelli 2017]; (4S)-1-(2,4-dimethylphenyl)-4-(3-{4-[(propan-2-yl)oxy]phenyl}-1,2,4-oxadiazol-5-yl)pyrrolidin-2-one [Martinelli 2017]; (4S)-1-(3,4-dimethylphenyl)-4-(3-{4-[(propan-2-yl)oxy]phenyl}-1,2,4-oxadiazol-5-yl)pyrrolidin-2-one [Martinelli 2017]; 2-[(2-fluorophenyl)methyl]-N-[(1S)-1-(2-methyl-1,3-thiazol-4-yl)ethyl]-1,3-benzoxazole-5-carboxamide [Martinelli 2017]; 3-(4-methoxyphenyl)-N-(6-phenylimidazo[2,1-b][1,3,4]thiadiazol-2-yl)propanamide [Martinelli 2017]; 4-(7-chloroquinolin-4-yl)-2-[(diethylamino)methyl]phenol [Martinelli 2017]; 4-[(3'-methoxy[1,1'-biphenyl]-3-yl)carbamoyl]-1-(3-methylbut-2-en-1-yl)piperidin-1-ium [Martinelli 2017]
Inhibitors (-) in Mycobacterium tuberculosis: N'-[(Z)-[3-(4-methoxyphenyl)-1H-pyrazol-4-yl]methylidene]-2,8-dimethylquinoline-4-carbohydrazide [Martinelli 2017]; N-(2-phenoxyphenyl)-2-[2-(pyridin-2-yl)-1,3-thiazol-4-yl]acetamide [Martinelli 2017]; N-(4-bromo-3-methylphenyl)-2-[2-(thiophen-3-yl)-1,3-thiazol-4-yl]acetamide [Martinelli 2017]; N-(4-[5-[(2-methylphenoxy)methyl]-1,2,4-oxadiazol-3-yl]phenyl)thiophene-2-carboxamide [Martinelli 2017]; N-phenyl-N'-[5-(4-propoxyphenyl)-1,3,4-thiadiazol-2-yl]urea [Martinelli 2017]; N-[2-(4-anilinoanilino)-2-oxoethyl]-2H-1,3-benzodioxole-5-carboxamide [Martinelli 2017]; triclosan (binding of triclosan to wild-type InhA is uncompetitive with respect to both NADH and trans-2-dodecenoyl-CoA. Replacement of Y158, the catalytic tyrosine residue, with Phe, reduces the affinity of triclosan for the enzyme and results in noncompetitive inhibition. I47T and I21V, two InhA mutations that occur in isoniazid-resistant clinical isolates of Mycobacterium tuberculosis, show unimpaired inhibition by triclosan, with uncompetitive inhibition constants) [Parikh 2000]; (1H-indol-5-yl)[4-[(4-methylphenyl)(phenyl)methyl]piperazin-1-yl]methanone (0.015 mM, 74% inhibition) [He 2007]; (4-(9H-fluoren-9-yl) piperazin-1-yl)-(4-methylbenzyl)-methanone (0.015 mM, 99% inhibition) [He 2007]; (4-(bis(4-fluorophenyl)methyl)piperazin-1-yl)-(1H-indole-5-carbonyl)-methanone (0.015 mM, 84% inhibition) [He 2007]; (4-(bis(4-fluorophenyl)methyl)piperazin-1-yl)-(4-methylbenzyl)-methanone (0.015 mM, 83% inhibition) [He 2007]; (4-(bis(4-fluorophenyl)methyl)piperazin-1-yl)-benzyl-methanone (0.015 mM, 81% inhibition) [He 2007]; (4-methylphenyl)[4-[(4-methylphenyl)(phenyl)methyl]piperazin-1-yl]methanone (0.015 mM, 77% inhibition) [He 2007]; [4-(9H-fluoren-9-yl) piperazin-1-yl]-benzyl-methanone (0.015 mM, 97% inhibition) [He 2007]; [4-(9H-fluoren-9-yl)piperazin-1-yl](1H-indol-5-yl)methanone (0.015 mM, 94% inhibition) [He 2007]; [4-[(4-chlorophenyl)(phenyl)methyl]piperazin-1-yl](1H-indol-5-yl)methanone (0.015 mM, 67% inhibition) [He 2007]; [4-[(4-chlorophenyl)(phenyl)methyl]piperazin-1-yl](4-methylphenyl)methanone (0.015 mM, 74% inhibition) [He 2007]; [4-[(4-fluorophenyl)(phenyl)methyl]piperazin-1-yl](1H-indol-5-yl)methanone (0.015 mM, 81% inhibition) [He 2007]; [4-[(4-fluorophenyl)(phenyl)methyl]piperazin-1-yl](phenyl)methanone (0.015 mM, 81% inhibition) [He 2007]; Trp-Tyr-Trp (structure-based computer modelling approach to design a tripeptide inhibitor. Docking studies indicate that the designed peptide has potency 100 times higher than the best known inhibitor. The results suggest that the designed inhibitor is a suitable lead compound for the development of novel anti-TB drugs) [Subba Rao 2008b]
Inhibitors (-) in Mycobacterium tuberculosis: isoniazid (fast and efficient inhibition of InhA in the presence of NADH and INH using MnIII-pyrophosphate as nonenzymatic reagent. This chemical oxidant might be a useful tool for further mechanistic studies of isoniazid activation in attempts to establish the exact structures of isoniazid reactive species and InhA inhibitor complex(es).) [Nguyen 2001]; 2-(2-chloro-4-fluorophenyl)-N-(4-((3,5-dimethyl-1H-pyrazol-1-yl)-methyl)phenyl)acetamide [Guardia 2016]; N-((4-bromo-1-ethyl-1H-pyrazol-5-yl)methyl)-4-((3,5-dimethyl-1Hpyrazol-1-yl)methyl)benzamide [Guardia 2016]; N-(2-bromobenzyl)-4-[(3,5-dimethyl-1H-pyrazol-1-yl)methyl]benzamide [Guardia 2016]; N-(2-chloro-4-fluorobenzyl)-4-((3,5-dimethyl-1H-pyrazol-1-yl)methyl)benzamide [Guardia 2016]; N-(2-chloro-4-fluorobenzyl)-4-((4-methylthiazol-2-yl)methyl)-benzamide [Guardia 2016]; N-(2-chloro-5-(2-phenylacetamido)benzyl)-4-((3,5-dimethyl-1Hpyrazol-1-yl)methyl)benzamide [Guardia 2016]; N-(2-chloro-5-(3-phenylureido)benzyl)-4-((3,5-dimethyl-1H-pyrazol-1-yl)methyl)benzamide [Guardia 2016]; N-(2-chloro-5-aminobenzyl)-4-((3,5-dimethyl-1H-pyrazol-1-yl)methyl)benzamide [Guardia 2016]; N-(2-chlorobenzyl)-4-((3,5-dimethyl-1H-pyrazol-1-yl)methyl)benzamide [Guardia 2016]; N-(2-nitrobenzyl)-4-((3,5-dimethyl-1H-pyrazol-1-yl)methyl)benzamide [Guardia 2016]; N-(2-trifluorobenzyl)-4-((3,5-dimethyl-1H-pyrazol-1-yl)methyl)-benzamide [Guardia 2016]; N-(3-bromobenzyl)-4-((3,5-dimethyl-1H-pyrazol-1-yl)methyl)benzamide [Guardia 2016]; N-(3-chlorobenzyl)-4-((3,5-dimethyl-1H-pyrazol-1-yl)methyl)benzamide [Guardia 2016]; N-(3-methanesulfonybenzyl)-4-((3,5-dimethyl-1H-pyrazol-1-yl)-methyl)benzamide [Guardia 2016]; N-(3-propan-2-yloxybenzyl)-4-((3,5-dimethyl-1H-pyrazol-1-yl)methyl)benzamide [Guardia 2016]; N-(4-fluoro-2-(trifluoromethyl)benzyl)-4-((3,5-dimethyl-1H-pyrazol-1-yl)methyl)benzamide [Guardia 2016]; N-(4-fluorobenzyl)-4-((3,5-dimethyl-1H-pyrazol-1-yl)methyl)benzamide [Guardia 2016]; N-(benzyl)-4-((3,5-dimethyl-1H-pyrazol-1-yl)methyl)benzamide [Guardia 2016]; N-[(2-chloro-4-fluorophenyl)methyl]-4-[(2-methyl-1,3-thiazol-4-yl)methyl]benzamide [Guardia 2016]; N-[(2-chloro-4-fluorophenyl)methyl]-4-[(3-methyl-1H-pyrazol-1-yl)methyl]benzamide [Guardia 2016]; N-[(2-chloro-4-fluorophenyl)methyl]-4-[(6-methylpyridin-2-yl)-oxy]benzamide [Guardia 2016]; N-[(2-chloro-4-fluorophenyl)methyl]-4-[(6-methylpyridin-2-yl)methyl]benzamide [Guardia 2016]; N-[(2-chloro-4-fluorophenyl)methyl]-4-[(6-methylpyridin-2-yl)sulfanyl]benzamide [Guardia 2016]
Inhibitors (-) in Mycobacterium tuberculosis: N-[(2-chloro-4-fluorophenyl)methyl]-4-[(dimethyl-1,3-thiazol-2-yl)methyl]benzamide [Guardia 2016]; N-[(2-chloro-4-fluorophenyl)methyl]-4-[2-(3,5-dimethyl-1H-pyrazol-1-yl)ethyl]benzamide [Guardia 2016]; N-[(4-fluorophenyl)methyl]-4-[[2-methyl-5-(2,2,2-trifluoroethyl)furan-3-yl]methyl]benzamide [Guardia 2016]; 2-(2-methyl-4-oxoquinazolin-3(4H)-yl)-N-(5-nitrothiazol-2-yl)acetamide [Pedgaonkar 2014]; 2-(2-methyl-4-oxoquinazolin-3(4H)-yl)-N-(6-nitrobenzo[d]thiazol-2-yl)acetamide [Pedgaonkar 2014]; 2-(2-methyl-4-oxoquinazolin-3(4H)-yl)-N-(thiophen-2-ylmethyl)acetamide [Pedgaonkar 2014]; 2-(2-methyl-4-oxoquinazolin-3(4H)-yl)-N-phenylacetamide [Pedgaonkar 2014]; 2-(4-oxoquinazolin-3(4H)-yl)-N-(thiophen-2-ylmethyl)acetamide [Pedgaonkar 2014]; 2-(4-oxoquinazolin-3(4H)-yl)-N-phenylacetamide [Pedgaonkar 2014]; 2-(6-chloro-2-methyl-4-oxoquinazolin-3(4H)-yl)-N-(2-chloro-5-(trifluoromethyl)phenyl)acetamide [Pedgaonkar 2014]; 2-(6-chloro-2-methyl-4-oxoquinazolin-3(4H)-yl)-N-(5-nitrothiazol-2-yl)acetamide [Pedgaonkar 2014]; 2-(6-chloro-2-methyl-4-oxoquinazolin-3(4H)-yl)-N-(6-nitrobenzo[d]thiazol-2-yl)acetamide [Pedgaonkar 2014]; 2-(6-chloro-2-methyl-4-oxoquinazolin-3(4H)-yl)-N-(furan-2-ylmethyl)acetamide [Pedgaonkar 2014]; 2-(6-chloro-2-methyl-4-oxoquinazolin-3(4H)-yl)-N-(thiophen-2-ylmethyl)acetamide [Pedgaonkar 2014]; 2-(6-chloro-2-methyl-4-oxoquinazolin-3(4H)-yl)-N-phenylacetamide [Pedgaonkar 2014]; 2-(6-chloro-4-oxoquinazolin-3(4H)-yl)-N-(2-chloro-5-(trifluoromethyl)phenyl)acetamide [Pedgaonkar 2014]; 2-(6-chloro-4-oxoquinazolin-3(4H)-yl)-N-(5-nitrothiazol-2-yl)acetamide [Pedgaonkar 2014]; 2-(6-chloro-4-oxoquinazolin-3(4H)-yl)-N-(6-nitrobenzo[d]thiazol-2-yl)acetamide [Pedgaonkar 2014]; 2-(6-chloro-4-oxoquinazolin-3(4H)-yl)-N-(furan-2-ylmethyl)acetamide [Pedgaonkar 2014]; 2-(6-chloro-4-oxoquinazolin-3(4H)-yl)-N-(thiophen-2-ylmethyl)acetamide [Pedgaonkar 2014]; 2-(6-chloro-4-oxoquinazolin-3(4H)-yl)-N-phenylacetamide [Pedgaonkar 2014]; 28 2-(4-oxoquinazolin-3(4H)-yl)acetamide derivatives are synthesized and evaluated for their in vitro Mycobacterium tuberculosis InhA inhibition. Compounds are evaluated for their in vitro activity against drug sensitive and resistant Mycobacterium tuberculosis strains and cytotoxicity against RAW 264.7 cell line. Compounds are docked at the active site of InhA to understand their binding mode and differential scanning fluorimetry is performed to ascertain their protein interaction and stability [Pedgaonkar 2014]
Inhibitors (-) in Mycobacterium tuberculosis: N-(2-chloro-5-(trifluoromethyl)phenyl)-2-(2-methyl-4-oxoquinazolin-3(4H)-yl)acetamide [Pedgaonkar 2014]; N-(2-chloro-5-(trifluoromethyl)phenyl)-2-(4-oxoquinazolin-3(4H)-yl)acetamide [Pedgaonkar 2014]; N-(5-nitrothiazol-2-yl)-2-(4-oxoquinazolin-3(4H)-yl)acetamide [Pedgaonkar 2014]; N-(6-nitrobenzo[d]thiazol-2-yl)-2-(4-oxoquinazolin-3(4H)-yl)acetamide [Pedgaonkar 2014]; N-(benzo[d]thiazol-2-yl)-2-(2-methyl-4-oxoquinazolin-3(4H)-yl)acetamide [Pedgaonkar 2014]; N-(benzo[d]thiazol-2-yl)-2-(4-oxoquinazolin-3(4H)-yl)acetamide [Pedgaonkar 2014]; N-(benzo[d]thiazol-2-yl)-2-(6-chloro-2-methyl-4-oxoquinazolin-3(4H)-yl)acetamide [Pedgaonkar 2014]; N-(furan-2-yl-methyl)-2-(4-oxoquinazolin-3(4H)-yl)acetamide [Pedgaonkar 2014]; N-(furan-2-ylmethyl)-2-(2-methyl-4-oxoquinazolin-3(4H)-yl)acetamide [Pedgaonkar 2014]; (4-(9H-fluoren-9-yl)piperazin-1-yl) (2,5-difluorophenyl)methanone (uncompetitive versus NADH, noncompetitive versus trans-2-dodecenoyl-CoA) [Rotta 2015]; (4-(9H-fluoren-9-yl)piperazin-1-yl) (2-fluorophenyl)methanone (uncompetitive versus NADH, noncompetitive versus trans-2-dodecenoyl-CoA) [Rotta 2015]; (4-(9H-fluoren-9-yl)piperazin-1-yl) (3-fluorophenyl)methanone (uncompetitive versus NADH, competitive versus trans-2-dodecenoyl-CoA) [Rotta 2015]; (4-(9H-Fluoren-9-yl)piperazin-1-yl) (3-tolyl)methanone (uncompetitive versus NADH, noncompetitive versus trans-2-dodecenoyl-CoA) [Rotta 2015]; (4-(9H-fluoren-9-yl)piperazin-1-yl) (4-chlorophenyl)methanone (uncompetitive versus NADH, noncompetitive versus trans-2-dodecenoyl-CoA) [Rotta 2015]; (4-(9H-fluoren-9-yl)piperazin-1-yl) (4-fluorophenyl)methanone (uncompetitive versus NADH, competitive versus trans-2-dodecenoyl-CoA) [Rotta 2015]; (4-(9H-fluoren-9-yl)piperazin-1-yl) (4-methoxyphenyl)methanone (uncompetitive versus NADH, noncompetitive versus trans-2-dodecenoyl-CoA) [Rotta 2015]; (4-(9H-fluoren-9-yl)piperazin-1-yl) (4-tolyl)methanone (uncompetitive versus NADH, competitive versus trans-2-dodecenoyl-CoA) [Rotta 2015]; (4-(9H-fluoren-9-yl)piperazin-1-yl) (phenyl)methanone (uncompetitive versus NADH, noncompetitive versus trans-2-dodecenoyl-CoA) [Rotta 2015]; a series of piperazine derivatives is synthesized and screened as MtInhA inhibitors, which results in the identification of compounds with IC50 values in the submicromolar range [Rotta 2015]; 2-(o-tolyloxy)-5-hexylphenol (i.e. PT70, slow, tight binding inhibitor. It binds preferentially to the enzyme/NAD+x01complex and has a residence time of 24 min on the target, which is 14000 times longer than that of the rapid reversible inhibitor from which it is derived. The 1.8 A crystal structure of the ternary complex between InhA, NAD+, and PT70 reveals the molecular details of enzyme inhibitor recognition and supports the hypothesis that slow onset inhibition is coupled to ordering of an active site loop, which leads to the closure of the substrate-binding pocket) [Luckner 2010b]
Inhibitors (-) in Mycobacterium tuberculosis: isoniazid (prodrug which is biologically activated by the Mycobacterium tuberculosis catalase-peroxidase KatG enzyme. The activation reaction promotes the formation of an isonicotinyl-NAD adduct which inhibits the InhA enzyme, resulting in reduction of mycolic acid biosynthesis) [Da Costa 2012]; pentacyano(isoniazid)ferrate(II) (the inorganic complex inhibits both wild-type and isoniazid-resistant Ile21Val mutants of InhA and this inactivation did not require activation by KatG. Molecular dynamics simulations show that the interaction of pentacyano(isoniazid)ferrate(II) with InhA leads to macromolecular instabilities reflected in the long time necessary for simulation convergence. These instabilities are mainly due to perturbation of the substrate binding loop, particularly the partial denaturation of helices alpha6 and alpha7) [Da Costa 2012]; the heterologous enzyme is ectopically expressed in a yeast mutant strain from which the native gene encoding the corresponding mitochondrial FASII enzyme is missing.Using an appropriate fungal mitochondrial leader sequence, the mycobacterial protein is directed to the mitochondria, where it can rescue the respiratory growth phenotype of the mutant. The rationale behind the assay is that added antimycolates are foreseen to inhibit the mycobacterial enzyme, thereby recreating the respiratory deficiency of the original mutant, discernible as poor colony formation and growth on glycerol medium [Gurvitz 2010]; triclosan (demonstration of triclosan inhibition of InhA in yeast represents a meaningful variation in studying this effect in mycobacteria, because it occurrs without the potentially confusing aspects of perturbing protein-protein interactions which are presumed vital to mycobacterial FASII, inactivating other important enzymes or eliciting a dedicated transcriptional response in Mycobacterium tuberculosis) [Gurvitz 2010]; 2-(ethanesulfonyl)-6-[2-[(E)-(hydroxyimino)methyl]-4-(trifluoromethyl)phenoxy]-2,3,1-benzodiazaborinin-1(2H)-ol [Xia 2018]; 2-(ethanesulfonyl)-7-[2-[(Z)-(hydroxyimino)methyl]-4-(trifluoromethyl)phenoxy]-2,3,1-benzodiazaborinin-1(2H)-ol (diazaborine, in vitro bactericidal activity against replicating bacteria active against several drug-resistant clinical isolates. AN12855 binds to and inhibits the substrate-binding site of InhA in a cofactor-independent manner. It shows good drug exposure after i.v. and oral delivery, with 53% oral bioavailability. Delivered orally, AN12855 exhibits dose-dependent efficacy in both an acute and chronic murine model of tuberculosis infection. AN12855 is a promising candidate for the development of new antitubercular agents) [Xia 2018]
Inhibitors (-) in Mycobacterium tuberculosis: 4-[[1-hydroxy-2-(methanesulfonyl)-1,2-dihydro-2,3,1-benzodiazaborinin-7-yl]oxy]benzonitrile [Xia 2018]; 5-[2-[(E)-(hydroxyimino)methyl]phenoxy]-2,1-benzoxaborol-1(3H)-ol [Xia 2018]; 6-[4-(trifluoromethyl)phenoxy]-2,1-benzoxaborol-1(3H)-ol [Xia 2018]; 7-[2-[(Z)-(hydroxyimino)methyl]-4-(trifluoromethyl)phenoxy]-2-(methanesulfonyl)-2,3,1-benzodiazaborinin-1(2H)-ol [Xia 2018]; isoniazid (inhibits InhA via formation of a covalent adduct with NAD+. KatG, the mycobacterial catalase-peroxidase, is essential for isoniazid activation. While cross-linking studies indicate that enzyme inhibition causes dissociation of the InhA tetramer into dimers, analytical ultracentrifugation and size exclusion chromatography reveal that ligand binding causes a conformational change in the protein that prevents cross-linking across one of the dimer-dimer interfaces in the InhA tetramer) [Kruh 2007]; carfilzomib (proteasome inhibitor, shows a high binding affinity and binds strongly to the active sites of Klebsiella pneumoniae FabI and FabV proteins, and Mycobacterium tuberculosis InhA) [Mahfuz 2020]; betulinic acid (inhibitor identified by in silico screening, MIC value 0.1 mg/ml) [Lone 2017]; Colchicine (inhibitor identified by in silico screening, MIC value 0.1 mg/ml) [Lone 2017]; embelin (inhibitor identified by in silico screening, MIC value 0.1 mg/ml) [Lone 2017]; icariin (inhibitor identified by in silico screening, MIC value 0.1 mg/ml) [Lone 2017]; ursolic acid (inhibitor identified by in silico screening, MIC value 0.1 mg/ml) [Lone 2017]; (2E)-1-[4-(1H-pyrrol-1-yl)phenyl]-3-[4-(trifluoromethyl)phenyl]prop-2-en-1-one [Prasad 2021]; (2E)-3-(4-methoxyphenyl)-1-[4-(1H-pyrrol-1-yl)phenyl]prop-2-en-1-one [Prasad 2021]; (2E)-3-(4-methylphenyl)-1-[4-(1H-pyrrol-1-yl)phenyl]prop-2-en-1-one [Prasad 2021]; (2E)-3-(6-fluorocyclohexa-1,5-dien-1-yl)-1-[4-(1H-pyrrol-1-yl)phenyl]prop-2-en-1-one [Prasad 2021]; (2E)-3-[(4Z)-4-ethylidenecyclohexa-1,5-dien-1-yl]-1-[4-(1H-pyrrol-1-yl)phenyl]prop-2-en-1-one [Prasad 2021]; 2-(4-chlorophenoxy)-5-(1H-1,2,3-triazol-1-yl)phenol [Prasad 2021]; 2-(4-chlorophenoxy)-5-cyclohexylphenol [Prasad 2021]; 2-(4-chlorophenoxy)-5-hexylphenol [Prasad 2021]; 2-(4-chlorophenoxy)-5-[4-(1H-1,2,3-triazol-1-yl)butyl]phenol [Prasad 2021]; 2-(6-chloro-2-methyl-4-oxoquinazolin-3(4H)-yl)-N-phenylacetamide (88.12% inhibition at 0.01 mM) [Prasad 2021]; 2-(6-chloro-2-methyl-4-oxoquinazolin-3(4H)-yl)-N-[(furan-2-yl)methyl]acetamide (78.12% inhibition at 0.01 mM) [Prasad 2021]
Inhibitors (-) in Mycobacterium tuberculosis: 2-(6-chloro-4-oxoquinazolin-3(4H)-yl)-N-phenylacetamide (58.34% inhibition at 0.01 mM) [Prasad 2021]; 2-(6-chloro-4-oxoquinazolin-3(4H)-yl)-N-[2-chloro-5-(trifluoromethyl)phenyl]acetamide (80.12% inhibition at 0.01 mM) [Prasad 2021]; 3-[(2E)-2-benzylidenehydrazinyl]-N-(2,4-dichlorophenyl)-1,2,4-thiadiazol-5-amine [Prasad 2021]; 3-[(2E)-2-benzylidenehydrazinyl]-N-(4-bromophenyl)-1,2,4-thiadiazol-5-amine [Prasad 2021]; 3-[(2E)-2-benzylidenehydrazinyl]-N-(4-methoxyphenyl)-1,2,4-thiadiazol-5-amine [Prasad 2021]; 3-[(2E)-2-[(4-methylphenyl)methylidene]hydrazinyl]-N-phenyl-1,2,4-thiadiazol-5-amine [Prasad 2021]; 4-(4-chlorophenoxy)-3-hydroxybenzonitrile [Prasad 2021]; 4-(4-chlorophenoxy)[1,1'-biphenyl]-3-ol [Prasad 2021]; Ethionamide [Prasad 2021]; N-(4-bromophenyl)-3-{(2E)-2-[(4-methylphenyl)methylidene]hydrazinyl}-1,2,4-thiadiazol-5-amine [Prasad 2021]; N-(6-nitro-1,3-benzothiazol-2-yl)-2-(4-oxoquinazolin-3(4H)-yl)acetamide (72.18% inhibition at 0.01 mM) [Prasad 2021]; prothionamide [Prasad 2021]; 1-(2-(4-(1H-pyrrol-1-yl)phenoxy)acetyl)-1,2-diazepane-3,7-dione (18% inhibition at 0.05 mM) [Joshi 2017]; 1-(2-(4-(1H-pyrrol-1-yl)phenoxy)acetyl)-1,2-dihydropyridazine-3,6-dione (less than 5% inhibition at 0.05 mM) [Joshi 2017]; 1-(2-(4-(1H-pyrrol-1-yl)phenoxy)acetyl)-4-methyl-1,2-dihydropyridazine-3,6-dione (42% inhibition at 0.05 mM) [Joshi 2017]; 1-(2-(4-(1H-pyrrol-1-yl)phenoxy)acetyl)-4-methylenetetrahydropyridazine-3,6-dione (50% inhibition at 0.05 mM) [Joshi 2017]; 1-(2-(4-(1H-pyrrol-1-yl)phenoxy)acetyl)tetrahydropyridazine-3,6-dione (32% inhibition at 0.05 mM) [Joshi 2017]; 1-(4-(1H-pyrrol-1-yl)benzoyl)-1,2-diazepane-3,7-dione (27% inhibition at 0.05 mM) [Joshi 2017]; 1-(4-(2,5-dimethyl-1H-pyrrol-1-yl)benzoyl)-1,2-diazepane-3,7-dione (13% inhibition at 0.05 mM) [Joshi 2017]; 2-(2-(4-(1H-pyrrol-1-yl)phenoxy)acetyl)-2,3-dihydrophthalazine-1,4-dione (63% inhibition at 0.05 mM) [Joshi 2017]; 2-(2-(4-(1H-pyrrol-1-yl)phenoxy)acetyl)-5,6,7,8-tetrabromo-2,3-dihydrophthalazine-1,4-dione (11% inhibition at 0.05 mM) [Joshi 2017]; 2-(2-(4-(1H-pyrrol-1-yl)phenoxy)acetyl)-5,6,7,8-tetrachloro-2,3-dihydrophthalazine-1,4-dione (12% inhibition at 0.05 mM) [Joshi 2017]; 2-(2-(4-(1H-pyrrol-1-yl)phenoxy)acetyl)octahydrophthalazine-1,4-dione (less than 5% inhibition at 0.05 mM) [Joshi 2017]; 2-(4-(1H-pyrrol-1-yl)benzoyl)-5,6,7,8-tetrabromo-2,3-dihydrophthalazine-1,4-dione (72% inhibition at 0.05 mM) [Joshi 2017]; 2-(4-(1H-pyrrol-1-yl)benzoyl)-5,6,7,8-tetrachloro-2,3-dihydrophthalazine-1,4-dione (64% inhibition at 0.05 mM) [Joshi 2017]
Inhibitors (-) in Mycobacterium tuberculosis: 2-(4-(1H-pyrrol-1-yl)phenoxy)-N'-(1-(4-bromophenyl)ethylidene)acetohydrazide (27% inhibition at 0.05 mM) [Joshi 2017]; 2-(4-(1H-pyrrol-1-yl)phenoxy)-N'-(1-(4-chlorophenyl)ethylidene)acetohydrazide [Joshi 2017]; 2-(4-(1H-pyrrol-1-yl)phenoxy)-N'-(1-(4-hydroxyphenyl)ethylidene)acetohydrazide [Joshi 2017]; 2-(4-(1H-pyrrol-1-yl)phenoxy)-N'-(1-(4-nitrophenyl)ethylidene)acetohydrazide (51% inhibition at 0.05 mM) [Joshi 2017]; 2-(4-(1H-pyrrol-1-yl)phenoxy)-N'-(1-phenylethylidene)acetohydrazide (34% inhibition at 0.05 mM) [Joshi 2017]; 2-(4-(1H-pyrrol-1-yl)phenoxy)-N'-(2,3-dichlorobenzylidene)acetohydrazide [Joshi 2017]; 2-(4-(1H-pyrrol-1-yl)phenoxy)-N'-(2,4-dichlorobenzylidene)acetohydrazide [Joshi 2017]; 2-(4-(1H-pyrrol-1-yl)phenoxy)-N'-(2,4-dimethoxybenzylidene)acetohydrazide (37% inhibition at 0.05 mM) [Joshi 2017]; 2-(4-(1H-pyrrol-1-yl)phenoxy)-N'-(2,6-dichlorobenzylidene)acetohydrazide [Joshi 2017]; 2-(4-(1H-pyrrol-1-yl)phenoxy)-N'-(2-chlorobenzylidene)acetohydrazide [Joshi 2017]; 2-(4-(1H-pyrrol-1-yl)phenoxy)-N'-(2-nitrobenzylidene)acetohydrazide [Joshi 2017]; 2-(4-(1H-pyrrol-1-yl)phenoxy)-N'-(3,4-dichlorobenzylidene)acetohydrazide [Joshi 2017]; 2-(4-(1H-pyrrol-1-yl)phenoxy)-N'-(3-bromobenzylidene)acetohydrazide [Joshi 2017]; 2-(4-(1H-pyrrol-1-yl)phenoxy)-N'-(3-ethoxy-4-hydroxybenzylidene)acetohydrazide [Joshi 2017]; 2-(4-(1H-pyrrol-1-yl)phenoxy)-N'-(3-hydroxybenzylidene)acetohydrazide [Joshi 2017]; 2-(4-(1H-pyrrol-1-yl)phenoxy)-N'-(3-methoxybenzylidene)acetohydrazide [Joshi 2017]; 2-(4-(1H-pyrrol-1-yl)phenoxy)-N'-(3-phenoxybenzylidene)acetohydrazide (15% inhibition at 0.05 mM) [Joshi 2017]; 2-(4-(1H-pyrrol-1-yl)phenoxy)-N'-(4-chlorobenzylidene)acetohydrazide [Joshi 2017]; 2-(4-(1H-pyrrol-1-yl)phenoxy)-N'-(4-fluorobenzylidene)acetohydrazide [Joshi 2017]; 2-(4-(1H-pyrrol-1-yl)phenoxy)-N'-(4-hydroxy-3-methoxybenzylideneacetohydrazide [Joshi 2017]; 2-(4-(1H-pyrrol-1-yl)phenoxy)-N'-(4-hydroxybenzylidene)acetohydrazide [Joshi 2017]; 2-(4-(1H-pyrrol-1-yl)phenoxy)-N'-(4-isopropylbenzylidene)acetohydrazide [Joshi 2017]; 2-(4-(1H-pyrrol-1-yl)phenoxy)-N'-(4-methoxybenzylidene)acetohydrazide (21% inhibition at 0.05 mM) [Joshi 2017]; 2-(4-(1H-pyrrol-1-yl)phenoxy)-N'-(4-methylbenzylidene)acetohydrazide [Joshi 2017]; 2-(4-(1H-pyrrol-1-yl)phenoxy)-N'-benzylideneacetohydrazide [Joshi 2017]; 2-(4-(1H-pyrrol-1-yl)phenoxy)-N-(1,3-dioxoisoindolin-2-yl)acetamide (25% inhibition at 0.05 mM) [Joshi 2017]; 2-(4-(1H-pyrrol-1-yl)phenoxy)-N-(1,3-dioxooctahydro-2H-isoindol-2-yl)acetamide [Joshi 2017]

References:
[Stec 2014] Stec, J.; Vilcheze, C.; Lun, S.; Perryman, A.L.; Wang, X.; Freundlich, J.S.; Bishai, W.; Jacobs, W.R.; Kozikowski, A.P. Biological evaluation of potent triclosan-derived inhibitors of the enoyl-acyl carrier protein reductase InhA in drug-sensitive and drug-resistant strains of Mycobacterium tuberculosis (2014), ChemMedChem, 9, 2528-2537.
[Sink 2015] Sink, R.; Sosic, I.; Zivec, M.; Fernandez-Menendez, R.; Turk, S.; Pajk, S.; Alvarez-Gomez, D.; Lopez-Roman, E.M.; Gonzales-Cortez, C.; Rullas-Triconado, J.; Angulo-Barturen, I.; Barros, D.; Ballell-Pages, L.; Young, R.J.; Encinas, L.; Gobec, S. Design, synthesis, and evaluation of new thiadiazole-based direct inhibitors of enoyl acyl carrier protein reductase (InhA) for the treatment of tuberculosis (2015), J. Med. Chem., 58, 613-624.
[Owono Owono 2015] Owono Owono, L.C.; Ntie-Kang, F.; Keita, M.; Megnassan, E.; Frecer, V.; Miertus, S. Virtually designed triclosan-based inhibitors of enoyl-acyl carrier protein reductase of Mycobacterium tuberculosis and of Plasmodium falciparum (2015), Mol. Inform., 34, 292-307.
[Martinelli 2017] Martinelli, L.K.B.; Rotta, M.; Villela, A.D.; Rodrigues-Junior, V.S.; Abbadi, B.L.; Trindade, R.V.; Petersen, G.O.; Danesi, G.M.; Nery, L.R.; Pauli, I.; Campos, M.M.; Bonan, C.D.; de Souza, O.N.; Basso, L.A.; Santos, D.S. Functional, thermodynamics, structural and biological studies of in silico-identified inhibitors of Mycobacterium tuberculosis enoyl-ACP(CoA) reductase enzyme (2017), Sci. Rep., 7, 46696.
[Parikh 2000] Parikh, S.; Xiao, G.; Tonge, P. Inhibition of InhA, the enoyl reductase from Mycobacterium tuberculosis, by triclosan and isoniazid (2000), Biochemistry, 39, 7645-7650 .
[He 2007] He, X.; Alian, A.; Ortiz de Montellano, P. Inhibition of the Mycobacterium tuberculosis enoyl acyl carrier protein reductase InhA by arylamides (2007), Bioorg. Med. Chem., 15, 6649-6658 .
[Subba Rao 2008b] Subba Rao, G.; Vijayakrishnan, R.; Kumar, M. Structure-based design of a novel class of potent inhibitors of InhA, the enoyl acyl carrier protein reductase from Mycobacterium tuberculosis A computer modelling approach (2008), Chem. Biol. Drug Des., 72, 444-449 .
[Nguyen 2001] Nguyen, M.; Quemard, A.; Marrakchi, H.; Bernadou, J.; Meunier, B. The nonenzymatic activation of isoniazid by MnIII-pyrophosphate in the presence of NADH produces the inhibition of the enoyl-ACP reductase InhA from Mycobacterium tuberculosis (2001), Chemistry, 4, 35-40 .
[Guardia 2016] Guardia, A.; Gulten, G.; Fernandez, R.; Gomez, J.; Wang, F.; Convery, M.; Blanco, D.; Martinez, M.; Perez-Herran, E.; Alonso, M.; Ortega, F.; Rullas, J.; Calvo, D.; Mata, L.; Young, R.; Sacchettini, J.; Mendoza-Losana, A.; Remuinan, M. N-Benzyl-4-((heteroaryl)methyl)benzamides a new class of direct NADH-dependent 2-trans enoyl-acyl carrier protein reductase (InhA) inhibitors with antitubercular activity (2016), ChemMedChem, 11, 687-701 .
[Pedgaonkar 2014] Pedgaonkar, G.; Sridevi, J.; Jeankumar, V.; Saxena, S.; Devi, P.; Renuka, J.; Yogeeswari, P.; Sriram, D. Development of 2-(4-oxoquinazolin-3(4H)-yl)acetamide derivatives as novel enoyl-acyl carrier protein reductase (InhA) inhibitors for the treatment of tuberculosis (2014), Eur. J. Med. Chem., 86, 613-627 .
[Rotta 2015] Rotta, M.; Pissinate, K.; Villela, A.; Back, D.; Timmers, L.; Bachega, J.; De Souza, O.; Santos, D.; Basso, L.; Machado, P. Piperazine derivatives Synthesis, inhibition of the Mycobacterium tuberculosis enoyl-acyl carrier protein reductase and SAR studies (2015), Eur. J. Med. Chem., 90, 436-447 .
[Luckner 2010b] Luckner, S.; Liu, N.; Am Ende, C.; Tonge, P.; Kisker, C. A slow, tight binding inhibitor of InhA, the enoyl-acyl carrier protein reductase from Mycobacterium tuberculosis (2010), J. Biol. Chem., 285, 14330-14337 .
[Da Costa 2012] Da Costa, A.; Pauli, I.; Dorn, M.; Schroeder, E.; Zhan, C.; De Souza, O. Conformational changes in 2-trans-enoyl-ACP (CoA) reductase (InhA) from M. tuberculosis induced by an inorganic complex A molecular dynamics simulation study (2012), J. Mol. Model., 18, 1779-1790 .
[Gurvitz 2010] Gurvitz, A. Triclosan inhibition of mycobacterial InhA in Saccharomyces cerevisiae Yeast mitochondria as a novel platform for in vivo antimycolate assays (2010), Lett. Appl. Microbiol., 50, 399-405 .
[Xia 2018] Xia, Y.; Zhou, Y.; Carter, D.; McNeil, M.; Choi, W.; Halladay, J.; Berry, P.; Mao, W.; Hernandez, V.; O'Malley, T.; Korkegian, A.; Sunde, B.; Flint, L.; Woolhiser, L.; Scherman, M.; Gruppo, V.; Hastings, C.; Robertson, G.; Ioerger, T.; Sacchettini, J. Discovery of a cofactor-independent inhibitor of Mycobacterium tuberculosis InhA (2018), Life Sci. Alliance, 1, e201800025 .
[Kruh 2007] Kruh, N.; Rawat, R.; Ruzsicska, B.; Tonge, P. Probing mechanisms of resistance to the tuberculosis drug isoniazid Conformational changes caused by inhibition of InhA, the enoyl reductase from Mycobacterium tuberculosis (2007), Protein Sci., 16, 1617-1627 .
[Mahfuz 2020] Mahfuz, A.; Stambuk Opazo, F.; Aguilar, L.; Iqbal, M. Carfilzomib as a potential inhibitor of NADH-dependent enoyl-acyl carrier protein reductases of Klebsiella pneumoniae and Mycobacterium tuberculosis as a drug target enzyme insights from molecular docking and molecular dynamics (2020), J. Biomol. Struct. Dyn., 30, 1-17 .
[Lone 2017] Lone, M.Y.; Athar, M.; Gupta, V.K.; Jha, P.C. Identification of Mycobacterium tuberculosis enoyl-acyl carrier protein reductase inhibitors A combined in-silico and in-vitro analysis (2017), J. Mol. Graph. Model., 76, 172-180 .
[Prasad 2021] Prasad, M.S.; Bhole, R.P.; Khedekar, P.B.; Chikhale, R.V. Mycobacterium enoyl acyl carrier protein reductase (InhA) A key target for antitubercular drug discovery (2021), Bioorg. Chem., 115, 105242 .
[Joshi 2017] Joshi, S.D.; More, U.A.; Dixit, S.R.; Balmi, S.V.; Kulkarni, B.G.; Ullagaddi, G.; Lherbet, C.; Aminabhavi, T.M. Chemical synthesis and in silico molecular modeling of novel pyrrolyl benzohydrazide derivatives Their biological evaluation against enoyl ACP reductase (InhA) and Mycobacterium tuberculosis (2017), Bioorg. Chem., 75, 181-200 .